CTP biosynthesis via de novo pathway in Aromatoleum aromaticum (strain DSM 19018 / LMG 30748 / EbN1) (Azoarcus sp. (strain EbN1))

Class: Pyrimidine metabolism

Sub-pathway: UDP from UMP (UMPK route)
Step 1 of 1: Uridylate kinase, gene pyrH (AZOSEA34160), UniProt Q5NZH3, EC 2.7.4.22
  UMP + ATP = UDP + ADP [RHEA:24400]
  Regulation: Inhibited by UTP.
  Location: Cytoplasm
  Function: Catalyzes the reversible phosphorylation of UMP to UDP.
  Evidence for the pathway: by sequence model

Sub-pathway: CTP from UDP
Step 2 of 2: CTP synthase, gene pyrG (AZOSEA35180), UniProt Q5NZ71, EC 6.3.4.2
  UTP + L-glutamine + ATP + H2O = CTP + L-glutamate + ADP + phosphate + 2 H(+) [RHEA:26426]
  L-glutamine + H2O = L-glutamate + NH4(+) [RHEA:15889]
  UTP + NH4(+) + ATP = CTP + ADP + phosphate + 2 H(+) [RHEA:16597]
  Regulation: Allosterically activated by GTP, when glutamine is the substrate; GTP has no effect on the reaction when ammonia is the substrate. The allosteric effector GTP functions by stabilizing the protein conformation that binds the tetrahedral intermediate(s) formed during glutamine hydrolysis. Inhibited by the product CTP, via allosteric rather than competitive inhibition.
  Evidence for the pathway: by sequence model
